Organism: Homo sapiens
Source: HGNC, functional category of intercellular communication
Parent category: secreted enyzme

Members (40):
1. DEFA1B, DEFA3, DEFA4, DEFA5, DEFA6, DEFB1, DEFB103B, DEFB104A, DEFB105A, DEFB106B, DEFB107B, DEFB108A, DEFB108B, DEFB109B, DEFB110, DEFB112, DEFB113, DEFB114, DEFB115, DEFB116, DEFB118, DEFB119, DEFB121, DEFB123, DEFB124, DEFB125, DEFB126, DEFB127, DEFB128, DEFB129, DEFB130A, DEFB130B, DEFB131A, DEFB131B, DEFB132, DEFB133, DEFB134, DEFB135, DEFB136, DEFB4A

Category: defensin